MNXR137928: cytochrome-bd oxidase (2 protons translocated)

Reaction: 4 PMF (MNXM01) [side 1] + 2 cytochrome-bo-ox (MNXM164696) [side 2] + 2 H2O (WATER) [side 2] = 4 PMF (MNXM01) [side 2] + 2 cytochrome-bo-red (MNXM164697) [side 2] + O2 (MNXM735438) [side 2]
Not balanced or not checked. Transport between compartments.
Compounds:
- PMF (MNXM01; mnx:PMF), H, charge 1, SMILES [H+]
- cytochrome-bo-ox (MNXM164696; seedM:cpd18077)
- H2O (WATER; mnx:WATER), H2O, charge 0, SMILES [H]O[H]
- cytochrome-bo-red (MNXM164697; seedM:cpd18078)
- O2 (MNXM735438; chebi:15379), O2, charge 0, SMILES O=O

The same reaction in each source database:
- ModelSEED rxn14422 (cytochrome-bd oxidase (2 protons translocated)): 0.5 O2 [inside] + 4 H+ [inside] + cytochrome-bo-red [inside] = H2O [inside] + 2 H+ [outside] + cytochrome-bo-ox [inside]
